Alanine or glycine cation symporter family

Organism: Bacillus subtilis 168
Source: SubtiWiki functional category

Genes and their functions:
- alsT (BSU_18120): uptake of glutamine
   product: putative glutamine transporter
   localization: cell membrane (according to Swiss-Prot), membrane [PMID 18763711]
- glnT (BSU_02420): glutamine uptake
   product: glutamine transporter (proton symport)
   localization: cell membrane (according to UniProt)
- yflA (BSU_07750): protection against paraquat stress
   localization: cell membrane (according to UniProt)
- yrbD (BSU_27810): uptake of alanine
   product: sodium/proton-dependent alanine transporter

Parent categories: Cellular processes > Transporters > Transporters/ other > Amino acid transporters
